Sulfur metabolism in an organism that the file does not name
Subsystem of OptFlux repository model iCyj826, a genome-scale metabolic model of an organism that the file does not name. It holds 3 reactions and 4 genes.
The model file names no subsystems; reactions are grouped by the subsystem or pathway that their identifiers have in BiGG, VMH, KEGG or MetaCyc, so a group may be only a fragment of its pathway.

- H2O + 3-phosphoadenylylsulfate => H+ + Phosphate + APS in the cytosol. 3'-Phospho-5'-adenylyl sulfate 3'(2')-phosphohydrolase (EC 3.1.3.7), encoded by Cyan7822_0438.
- trdrd + 3-phosphoadenylylsulfate => 2 H+ + Sulfite + trdox + Adenosine 3-5-bisphosphate in the cytosol. adenosine 3',5'-bisphosphate,sulfite:oxidized-thioredoxin oxidoreductase (EC 1.8.4.8), encoded by Cyan7822_2978.
- HCN + H2S2O3 <=> Sulfite + Thiocyanate in the cytosol. thiosulfate:cyanide sulfurtranserase (EC 2.8.1.1), encoded by (Cyan7822_2224) and (Cyan7822_3540).

Genes: Cyan7822_0438, Cyan7822_2978, Cyan7822_2224, Cyan7822_3540